EC 2.4.1.36: alpha,alpha-trehalose-phosphate synthase (GDP-forming) (BRENDA)
Synonyms: GDP glucose-glucosephosphate glucosyltransferase, GDP-glucose-glucose-phosphate glucosyltransferase, glucosyltransferase, guanosine diphosphoglucose-glucose phosphate, guanosine diphosphoglucose-glucose phosphate glucosyltransferase, OtsA, TPS, trehalose phosphate synthase (GDP-forming)
MetaCyc pathways: glycogen biosynthesis III (from alpha-maltose 1-phosphate); trehalose biosynthesis II; trehalose biosynthesis III

Protein in Streptomyces venezuelae: SVEN_4043 (F2RH01) [Diez 2017]
Natural substrates and products in Streptomyces venezuelae: GDP-glucose + glucose 6-phosphate -> GDP + alpha,alpha-trehalose 6-phosphate [Diez 2017]
Substrates and products in Streptomyces venezuelae: ADP-glucose + glucose 6-phosphate -> ADP + alpha,alpha-trehalose 6-phosphate [Diez 2017]; GDP-glucose + glucose 6-phosphate -> GDP + alpha,alpha-trehalose 6-phosphate (the enzyme has a preference for GDP-glucose) [Diez 2017]
KM in Streptomyces venezuelae: 0.12 mM for GDP-glucose (pH and temperature not specified in the publication) [Diez 2017]; 0.44 mM for ADP-glucose (pH and temperature not specified in the publication) [Diez 2017]; 0.9 mM for glucose 6-phosphate (with 2.5 mM ADP-glucose as cosubstrate, pH and temperature not specified in the publication) [Diez 2017]; 0.93 mM for glucose 6-phosphate (with 0.5 mM GDP-glucose as cosubstrate, pH and temperature not specified in the publication) [Diez 2017]
kcat in Streptomyces venezuelae: 26 s-1 for glucose 6-phosphate (with 2.5 mM ADP-glucose as cosubstrate, pH and temperature not specified in the publication) [Diez 2017]; 29 s-1 for ADP-glucose (pH and temperature not specified in the publication) [Diez 2017]; 123 s-1 for glucose 6-phosphate (with 0.5 mM GDP-glucose as cosubstrate, pH and temperature not specified in the publication) [Diez 2017]; 139 s-1 for GDP-glucose (pH and temperature not specified in the publication) [Diez 2017]
kcat/KM in Streptomyces venezuelae: 29 mM-1 s-1 for glucose 6-phosphate (with 2.5 mM ADP-glucose as cosubstrate, pH and temperature not specified in the publication) [Diez 2017]; 67 mM-1 s-1 for ADP-glucose (pH and temperature not specified in the publication) [Diez 2017]; 132 mM-1 s-1 for glucose 6-phosphate (with 0.5 mM GDP-glucose as cosubstrate, pH and temperature not specified in the publication) [Diez 2017]; 1143 mM-1 s-1 for GDP-glucose (pH and temperature not specified in the publication) [Diez 2017]
Subunits in Streptomyces venezuelae: homodimer (2 * 51000, calculated from amino acid sequence) [Diez 2017]
Molecular weight in Streptomyces venezuelae: 109000 Da (gel filtration) [Diez 2017]
Cloning in Streptomyces venezuelae: expressed in Escherichia coli SoluBL21 cells [Diez 2017]
Purification in Streptomyces venezuelae: nickel affinity column chromatography and Superdex 200 gel filtration [Diez 2017]
Names used in Streptomyces venezuelae: alpha,alpha-trehalose-phosphate synthase [Diez 2017]; OtsA [Diez 2017]; trehalose-6-phosphate synthase [Diez 2017]

Protein in insecta / Saccharomyces cerevisiae / Streptomyces sp.: studied in [Elbein 2003]
Natural substrates and products in insecta / Saccharomyces cerevisiae / Streptomyces sp.: overview on biosynthesis of trehalose [Elbein 2003]
Substrates and products in insecta / Saccharomyces cerevisiae / Streptomyces sp.: GDP-glucose + glucose 6-phosphate -> GDP + alpha,alpha-trehalose 6-phosphate [Elbein 2003]
Subunits in insecta / Saccharomyces cerevisiae / Streptomyces sp.: overview [Elbein 2003]
Purification in insecta / Saccharomyces cerevisiae / Streptomyces sp.: overview [Elbein 2003]

Protein in Streptomyces venezuelae ATCC 10712: SVEN_4043 (F2RH01) [Diez 2017]
Natural substrates and products in Streptomyces venezuelae ATCC 10712: GDP-glucose + glucose 6-phosphate -> GDP + alpha,alpha-trehalose 6-phosphate [Diez 2017]
Substrates and products in Streptomyces venezuelae ATCC 10712: ADP-glucose + glucose 6-phosphate -> ADP + alpha,alpha-trehalose 6-phosphate [Diez 2017]; GDP-glucose + glucose 6-phosphate -> GDP + alpha,alpha-trehalose 6-phosphate (the enzyme has a preference for GDP-glucose) [Diez 2017]

Protein in Streptomyces hygroscopicus: studied in [Elbein 1967]
Natural substrates and products in Streptomyces hygroscopicus: GDP-glucose + glucose 6-phosphate -> GDP + alpha,alpha-trehalose 6-phosphate [Elbein 1967]
Localisation in Streptomyces hygroscopicus: soluble [Elbein 1967]

References:
[Elbein 1967] Elbein, A.D. Carbohydrate metabolism in Streptomyces hygroscopicus. I. Enzymatic synthesis of trehalose phosphate from guanosine diphosphate D-glucose-14C (1967), J. Biol. Chem., 242, 403-406.
[Elbein 2003] Elbein, A.D.; Pan, Y.T.; Pastuszak, I.; Carroll, D. New insights on trehalose: a multifunctional molecule (2003), Glycobiology, 13, 17-27.
[Diez 2017] Diez, M.; Miah, F.; Stevenson, C.; Lawson, D.; Iglesias, A.; Bornemann, S. The production and utilization of GDP-glucose in the biosynthesis of trehalose 6-phosphate by Streptomyces venezuelae (2017), J. Biol. Chem., 292, 945-954 .